sky (ZFIN:ZDB-GENE-070117-2360)
Organism: Danio rerio
Type: Gene Ontology causal activity model

Annotated activities:
- ZDB-GENE-070117-2360 acts causally upstream of or within heart contraction [PMID 9007249]